# adhesion G-protein coupled receptor F2
KEGG ortholog K08454
Symbol: ADGRF2, GPR111

[Functional classification]
  KEGG Orthology (KO) > Brite Hierarchies > Protein families: metabolism > Peptidases and inhibitors
  KEGG Orthology (KO) > Brite Hierarchies > Protein families: signaling and cellular processes > G protein-coupled receptors
  Peptidases and inhibitors > Mixed peptidases > Family P2
  G protein-coupled receptors > Adhesion receptor family > Others

[Genes in model organisms]
  Mus musculus (house mouse): Adgrf2
  Rattus norvegicus (rat): Adgrf2

[References]
  Promel S et al. Characterization and functional study of a cluster of four highly conserved orphan adhesion-GPCR in mouse. Dev Dyn 241:1591-602 (2012) doi:10.1002/dvdy.23841
